MNXR150145: reaction in the MetaNetX namespace

Reaction: 20-Hydroxyecdysone = 20,26-dihydroxyecdysone
Not balanced or not checked.
EC numbers: 1.14.-.-

The same reaction in each source database:
- KEGG R08143: 20-Hydroxyecdysone <=> 20,26-Dihydroxyecdysone
